Organism: Pseudomonas aeruginosa PAO1
Location: Cytoplasmic
General function: polysaccharide biosynthetic process, O antigen biosynthetic process, UDP-glucuronate biosynthetic process
Specific function: acetyltransferase activity

## Gene Ontology
Function: acetyltransferase activity
Process: polysaccharide biosynthetic process; O antigen biosynthetic process; UDP-glucuronate biosynthetic process

Protein: UDP-2-acetamido-3-amino-2,3-dideoxy-d-glucuronic acid N-acetyltransferase, WbpD (wbpD, PA3156)